Pathways predicted to be involved in the anti-Alzheimer’s disease effect of MCCP
Ingredients in Zijuan Pu’er Tea Extract Alleviate β-Amyloid Peptide Toxicity in a Caenorhabditis elegans Model of Alzheimer’s Disease Likely through DAF-16. Fangzhou Du, et al. Molecules. 2019 Feb;24(4):729. PMC6412921, F6

Pathways predicted to be involved in the anti-Alzheimer’s disease effect of MCCP. The green lines indicated the signal that up-regulated or activated the gene, and the red lines indicated the signal involved in the suppression. The dashed lines indicated the hypothetical pathway that remained to be elucidated. The yellow circle means (+)-catechins, the red circle means procyanidins and the blue circle means caffeine.

Text mining of the figure suggests these Caenorhabditis elegans genes: sod-3, daf-16, sir-2.1
